Automatic matches of the figure's words to Mus musculus gene names (unchecked): Foxo3, Pik3ca, Foxo1

Caption: Figure 7. Schematic model illustrating the mechanism of FOXO3-induced autophagy.
Paper: FOXO3 induces FOXO1-dependent autophagy by activating the AKT1 signaling pathway. Jingyi Zhou, et al. Autophagy. 2012 Dec 1;8(12):1712-1723. PMC3541283, F7
Pathway figure: FOXO3 induces FOXO1-dependent autophagy by activating the AKT1 signaling pathway
